Curated chemical-gene interactions, Comparative Toxicogenomics Database
Organism: Homo sapiens

Interactions in context:
- [Cyclophosphamide co-treated with the compound] results in increased expression of FAS (PMID 16166447)
- [Cyclophosphamide co-treated with the compound] results in increased expression of FASLG (PMID 16166447)

Effects on cell and tissue processes:
- 4-hydroxyperoxycyclophosphamide promotes the reaction [the compound results in increased apoptotic process], in Endothelial Cells (PMID 16166447)
- Cisplatin promotes the reaction [the compound results in increased apoptotic process], in Endothelial Cells (PMID 16166447)
- Cyclophosphamide promotes the reaction [the compound results in increased apoptotic process] (PMID 16166447)
- [Cyclophosphamide promotes the reaction [the compound results in increased apoptotic process]] which results in increased expression of FAS (PMID 16166447)
- [Cyclophosphamide promotes the reaction [the compound results in increased apoptotic process]] which results in increased expression of FASLG (PMID 16166447)
- the compound results in increased apoptotic process, in Endothelial Cells (PMID 16166447)

Compound: NAc-Sar-Gly-Val-(d-allo-Ile)-Thr-Nva-Ile-Arg-ProNEt (MeSH C500617)
